# Dscam
Organism: Mus musculus
Protein name: Cell adhesion molecule DSCAM

Receptors in cell-cell communication lists:
- Dcc (Netrin receptor DCC): listed by CellTalkDB, LIANA mouse consensus, NicheNet v1, OmniPath ligrecextra, Skelly 2018; predicted; PMID 19196994
- Abcc6 (ATP-binding cassette sub-family C member 6): listed by Cain 2020
- Esr1 (Estrogen receptor): listed by NicheNet v1; predicted
- Lgr4 (Leucine-rich repeat-containing G protein-coupled receptor 4): listed by NicheNet v1; predicted
- Unc5c (Netrin receptor UNC5C): listed by ConnectomeDB2025; inferred from the human pair; PMID 22685302